Carnitine
Sus scrofa, Comparative Toxicogenomics Database, MeSH D002331

Interactions in context:
- SLC22A5 protein results in increased uptake of Carnitine (PMID 16826461)

Effects on cell and tissue processes:
- [pivalic acid results in decreased carnitine transport] which results in decreased abundance of Carnitine, in Plasma (PMID 29344054)
- [pivalic acid results in decreased carnitine transport] which results in decreased abundance of Carnitine, in Liver (PMID 29344054)
- [pivalic acid results in decreased carnitine transport] which results in decreased abundance of Carnitine, in Muscle, Skeletal (PMID 29344054)
